GPR25 (Homo sapiens): relations recorded in Comparative Toxicogenomics Database
This database curates links between chemicals and genes. Its gene-to-gene pairs are inferred by rule, often only because both genes are linked to the same chemical, so the cited papers may not show a direct effect.

GPR25 is affected by CGP 52608 [PMID 28238834]; S-(1,2-dichlorovinyl)-L-cysteine [PMID 35811015]; aristolochic acid A [PMID 33212167]; benzo[a]pyrene [PMID 27901495]; butanal [PMID 26079696]; carmustine [PMID 15980968]; lipopolysaccharide [PMID 35811015]; p-chloromercuribenzoic acid [PMID 27188386]; valproic acid [PMID 29154799].
GPR25 is in a complex with RORA.